taurolithocholic acid sulfate(2-) (Homo sapiens): relations recorded in HumanCyc
Pathway Commons derived these pairs by rule from the database's reactions. Any PMIDs belong to those reactions, and may not test the pair.

taurolithocholic acid sulfate(2-) is produced from 3'-phosphonato-5'-adenylyl sulfate(4-); taurolithocholate.